Pathway: Fe-Mo cofactor biosynthesis
Organism: Methanothermobacter marburgensis (strain ATCC BAA-927 / DSM 2133 / JCM 14651 / NBRC 100331 / OCM 82 / Marburg) (Methanobacterium thermoautotrophicum)

Class: Cofactor biosynthesis

Member: Nitrogenase iron-molybdenum cofactor biosynthesis protein NifE, gene nifE (MTBMA_c01510), UniProt P95297
  Function: This protein may play a role in the biosynthesis of the prosthetic group of nitrogenase (FeMo cofactor).
